Causal activity model. Organism: Mus musculus.

1. activity of Abcg2 [direct assay: PMID 30858238]
   is causally upstream of or within step 2 (xenobiotic transport) [direct assay: PMID 30858238]

2. xenobiotic transport
   input: flunixin [PMID 30858238]
   occurs in: mammary gland milk [PMID 30858238]
Other statements:
- Abcg2
- flunixin
- mammary gland milk
- molecular_function
- xenobiotic transport

Gene products: Abcg2

Model: Abcg2 mouse PMID:30858238